Organism: Candida parapsilosis CDC317
Source: YEASTRACT+ (part 2 of 4)
Targets: 4735 genes: 0 with DNA binding evidence, 4735 with expression evidence, 0 with both
Sign: positive means that the factor raises the gene's expression

CPAR2_402160, CPAR2_402180, CPAR2_402220, CPAR2_402230, CPAR2_402260, CPAR2_402400, CPAR2_402410, CPAR2_402420, CPAR2_402480, CPAR2_402490, CPAR2_402590, CPAR2_402620, CPAR2_402640, CPAR2_402660, CPAR2_402740, CPAR2_402810, CPAR2_402820, CPAR2_402840, CPAR2_402860, CPAR2_402890, RBT51, CPAR2_402930, CPAR2_402960, CPAR2_403020, CPAR2_403040,
CPAR2_403060, CPAR2_403090, CPAR2_403110, CPAR2_403170, CPAR2_403190, CPAR2_403210, CPAR2_403220, CPAR2_403260, CPAR2_403280, CPAR2_403330, CPAR2_403360, CPAR2_403370, CPAR2_403420, CPAR2_403440, CPAR2_403560, CPAR2_403640, CPAR2_403650, CPAR2_403670, CPAR2_403800, CPAR2_403830, CPAR2_403850, CPAR2_403860, CPAR2_403880, CPAR2_403890, CPAR2_403960,
CPAR2_403980, CPAR2_404020, CPAR2_404040, CPAR2_404050, CPAR2_404060, CPAR2_404070, CPAR2_404080, CPAR2_404090, CPAR2_404110, CPAR2_404120, CPAR2_404160, CPAR2_404170, CPAR2_404210, CPAR2_404390, CPAR2_404410, CPAR2_404450, CPAR2_404500, CPAR2_404510, CPAR2_404520, CPAR2_404540, CPAR2_404560, CPAR2_404590, CPAR2_404620, CPAR2_404630, CPAR2_404680,
CPAR2_404710, CPAR2_404750, ALS7, CPAR2_404810, CPAR2_404850, CPAR2_404920, CPAR2_404980, CPAR2_405110, CPAR2_405200, CPAR2_405240, CPAR2_405340, CPAR2_405360, CPAR2_405380, CPAR2_405420, CPAR2_405580, CPAR2_405620, CPAR2_405640, CPAR2_405660, CPAR2_405680, CPAR2_405700, CPAR2_405770, CPAR2_405790, CPAR2_405830, CPAR2_405850, CPAR2_405870,
CPAR2_405900, CPAR2_405910, CPAR2_406050, CPAR2_406100, CPAR2_406110, CPAR2_406120, CPAR2_406140, CPAR2_406160, CPAR2_406180, CPAR2_406230, CPAR2_406330, CPAR2_406370, CPAR2_406410, CPAR2_406420, OSC1, CPAR2_406480, CPAR2_406490, CPAR2_406530, CPAR2_406740, CPAR2_406770, CPAR2_406800, CPAR2_406810, CPAR2_406820, CPAR2_406830, CPAR2_406840,
CPAR2_406930, CPAR2_406950, CPAR2_406990, CPAR2_407050, CPAR2_407060, CPAR2_407150, CPAR2_407170, CPAR2_407230, CPAR2_407240, CPAR2_407250, CPAR2_407320, CPAR2_407370, CPAR2_407390, MP65, CPAR2_407430, CPAR2_407460, CPAR2_407470, CPAR2_407520, CPAR2_407530, CPAR2_407540, CPAR2_407570, CPAR2_407710, CPAR2_407720, CPAR2_407730, CPAR2_407750,
CPAR2_407800, CPAR2_407830, CPAR2_407840, CPAR2_407850, CPAR2_407940, CPAR2_407970, CPAR2_407990, CPAR2_500050, CPAR2_500080, CPAR2_500120, CPAR2_500150, CPAR2_500180, CPAR2_500200, CPAR2_500260, CPAR2_500340, CPAR2_500370, CPAR2_500450, CPAR2_500460, CPAR2_500520, CPAR2_500600, CPAR2_500670, CPAR2_500680, CPAR2_500690, CPAR2_500710, CPAR2_500750,
CPAR2_500790, CPAR2_500840, SAP10, CPAR2_500950, CPAR2_501080, CPAR2_501100, CPAR2_501110, CPAR2_501220, CPAR2_501300, CPAR2_501340, CPAR2_501400, CPAR2_501410, CPAR2_501480, CPAR2_501490, CPAR2_501500, CPAR2_501520, CPAR2_501530, CPAR2_501580, CPAR2_501600, CPAR2_501640, CPAR2_501660, CPAR2_501710, CPAR2_501720, CPAR2_501760, CPAR2_501800,
CPAR2_501810, CPAR2_501920, CPAR2_501940, CPAR2_501990, CPAR2_502010, CPAR2_502070, CPAR2_502080, CPAR2_502090, CPAR2_502100, CPAR2_502110, CHT22, CHT21, CHT2, CPAR2_502160, CPAR2_502170, CPAR2_502210, CPAR2_502230, CPAR2_502260, CPAR2_502360, CPAR2_502380, CPAR2_502400, CPAR2_502610, CPAR2_502650, CPAR2_502680, CPAR2_502720,
CPAR2_502780, CPAR2_502820, CPAR2_502840, CPAR2_502870, CPAR2_502900, CPAR2_502940, CPAR2_502970, ERG4, CPAR2_503030, CPAR2_503070, CPAR2_503090, CPAR2_503100, CPAR2_503160, CPAR2_503180, CPAR2_503200, CPAR2_503240, CPAR2_503250, CPAR2_503260, CPAR2_503280, CPAR2_503330, CPAR2_503370, CPAR2_503390, CPAR2_503400, CPAR2_503460, CPAR2_503470,
CPAR2_503490, CPAR2_503550, CPAR2_503570, CPAR2_503610, CPAR2_503620, CPAR2_503630, CPAR2_503640, TOS1, CPAR2_503660, CPAR2_503670, CPAR2_503720, CPAR2_503750, CPAR2_503780, CPAR2_503790, CPAR2_503840, CPAR2_503870, CPAR2_503920, CPAR2_503940, CPAR2_504120, CPAR2_504200, CPAR2_504210, CPAR2_504220, CPAR2_600010, CPAR2_600050, CPAR2_600060,
CPAR2_600090, CPAR2_600150, CPAR2_600230, CPAR2_600290, CPAR2_600300, CPAR2_600340, CPAR2_600390, CPAR2_600420, CPAR2_600460, CPAR2_600470, CPAR2_600590, CPAR2_600610, CPAR2_600660, CPAR2_600680, CPAR2_600750, CPAR2_600760, CPAR2_600770, CPAR2_600810, CPAR2_600820, CPAR2_600900, CPAR2_600980, ARR3, CPAR2_601090, CPAR2_601170, CPAR2_601190,
CPAR2_601290, CPAR2_601330, CPAR2_601350, CPAR2_601390, CPAR2_601410, CPAR2_601450, CPAR2_601480, CPAR2_601520, CPAR2_601560, CPAR2_601590, CPAR2_601640, CPAR2_601770, CPAR2_601810, CPAR2_601830, CPAR2_601840, CPAR2_601870, CPAR2_601880, CPAR2_601920, CPAR2_601940, CPAR2_601950, CPAR2_601970, CPAR2_602060, CPAR2_602100, CPAR2_602130, CPAR2_602150,
CPAR2_602180, CPAR2_602190, CPAR2_602200, CPAR2_602260, CPAR2_602280, CPAR2_602340, CPAR2_602390, CPAR2_602400, CPAR2_602460, CPAR2_602570, CPAR2_602610, CPAR2_602630, CPAR2_602660, CPAR2_602680, CPAR2_602700, CPAR2_602710, CPAR2_602720, CPAR2_602790, CPAR2_602830, CPAR2_602840, CPAR2_602850, CPAR2_602860, CPAR2_602870, CPAR2_602910, CPAR2_602970,
MDR1B, CPAR2_603060, CPAR2_603080, SUN41, CPAR2_603150, CPAR2_603170, CPAR2_603200, CPAR2_603220, CPAR2_603290, PGA59, CPAR2_603375, CPAR2_603410, CPAR2_603460, CPAR2_603480, CPAR2_603500, CPAR2_603510, CPAR2_603530, CPAR2_603570, CPAR2_603680, CPAR2_603690, CPAR2_603700, CPAR2_603740, CPAR2_603750, CPAR2_603760, CPAR2_603770,
CPAR2_603800, CPAR2_700010, CPAR2_700040, CPAR2_700120, CPAR2_700130, CPAR2_700160, CPAR2_700200, CPAR2_700230, CPAR2_700260, CPAR2_700330, CPAR2_700350, CPAR2_700370, CPAR2_700410, CPAR2_700420, CPAR2_700490, CPAR2_700520, CPAR2_700620, CPAR2_700650, CPAR2_700660, CPAR2_700680, CPAR2_700770, CPAR2_700790, CPAR2_700840, CPAR2_700910, CPAR2_700930,
CPAR2_700970, CPAR2_700980, CPAR2_701000, CPAR2_701020, CPAR2_701040, CPAR2_701100, CPAR2_701130, CPAR2_701210, CPAR2_701220, CPAR2_701270, CPAR2_701310, CPAR2_701370, CPAR2_701430, CPAR2_701440, CPAR2_701460, CPAR2_701490, CPAR2_701500, CPAR2_701510, CPAR2_701530, CPAR2_701630, CPAR2_701640, CPAR2_701660, CPAR2_701670, CPAR2_701750, CPAR2_701790,
CPAR2_701860, CPAR2_701870, CPAR2_701880, CPAR2_701890, CPAR2_701900, CPAR2_701970, CPAR2_701990, CPAR2_702100, CPAR2_702130, CPAR2_702140, CPAR2_702250, CPAR2_702260, CPAR2_702300, CPAR2_702330, CPAR2_702340, CPAR2_702370, CPAR2_702440, CPAR2_702460, CPAR2_702700, SAP92, CPAR2_702740, CPAR2_702760, CPAR2_702770, CPAR2_702780, CPAR2_702790,
CPAR2_702810, CPAR2_702840, CPAR2_702850, CPAR2_702870, CPAR2_702930, CPAR2_702960, CPAR2_702970, CPAR2_703000, CPAR2_703070, CPAR2_703080, CPAR2_703100, CPAR2_703140, CPAR2_703210, CPAR2_703230, CPAR2_703240, CPAR2_703320, CPAR2_703370, CPAR2_703380, CPAR2_703390, CPAR2_703450, CPAR2_703560, CPAR2_703600, CPAR2_703610, CPAR2_703620, CPAR2_703630,
CPAR2_703670, CPAR2_703700, CPAR2_703710, CPAR2_703720, CPAR2_703790, CPAR2_703800, CPAR2_703830, CPAR2_703920, CPAR2_703940, CPAR2_703950, CPAR2_704000, CPAR2_704010, CPAR2_704070, CPAR2_704140, CPAR2_704200, CPAR2_704220, CPAR2_704270, CPAR2_704290, CPAR2_704300, CPAR2_704370, CPAR2_800040, CPAR2_800050, CPAR2_800100, CPAR2_800130, CPAR2_800160,
CPAR2_800180, CPAR2_800190, CPAR2_800200, GZF3, CPAR2_800280, CPAR2_800290, CPAR2_800410, CPAR2_800420, CPAR2_800460, CPAR2_800490, CPAR2_800560, CPAR2_800570, CPAR2_800740, CPAR2_800790, CPAR2_800800, CPAR2_800860, CPAR2_800880, DAL81, CPAR2_800950, CPAR2_800960, CPAR2_801080, CPAR2_801090, CPAR2_801100, CPAR2_801110, CPAR2_801160,
CPAR2_801270, CPAR2_801390, ERG25, CPAR2_801430, CPAR2_801450, CPAR2_801470, CPAR2_801480, CPAR2_801490, CPAR2_801500, CPAR2_801550, CPAR2_801560, CPAR2_801590, CPAR2_801610, CPAR2_801620, CPAR2_801650, CPAR2_801690, CPAR2_801730, CPAR2_801750, CPAR2_801800, CPAR2_801970, CPAR2_801990, CPAR2_802130, CPAR2_802140, CPAR2_802170, CPAR2_802240,
CPAR2_802300, CPAR2_802310, CPAR2_802450, CPAR2_802460, CPAR2_802470, CPAR2_802560, CPAR2_802580, CPAR2_802610, CPAR2_802640, CPAR2_802660, CPAR2_802890, CPAR2_802950, CPAR2_802970, CPAR2_803020, CPAR2_803030, CPAR2_803040, CPAR2_803060, CPAR2_803070, CPAR2_803080, CPAR2_803110, CPAR2_803130, CPAR2_803160, CPAR2_803210, CPAR2_803260, CPAR2_803290,
CPAR2_803310, CPAR2_803320, CPAR2_803330, CPAR2_803370, CPAR2_803400, CPAR2_803430, CPAR2_803470, CPAR2_803500, CPAR2_803520, CPAR2_803540, CPAR2_803560, CPAR2_803610, CPAR2_803650, CPAR2_803680, CPAR2_803790, CPAR2_803870, CPAR2_803880, CPAR2_803990, FKS2, CPAR2_804040, CPAR2_804050, CPAR2_804060, CPAR2_804080, CPAR2_804090, CPAR2_804130,
CPAR2_804160, CPAR2_804170, CPAR2_804210, CPAR2_804220, CPAR2_804280, CPAR2_804290, CPAR2_804300, CPAR2_804370, CPAR2_804390, CPAR2_804410, CPAR2_804430, CPAR2_804500, CPAR2_804510, CPAR2_804530, CPAR2_804540, CPAR2_804550, CPAR2_804610, CPAR2_804650, CPAR2_804700, CPAR2_804740, CPAR2_804770, CPAR2_804820, CPAR2_804870, CPAR2_804880, CPAR2_804890,
CPAR2_804980, CPAR2_804990, CPAR2_805000, CPAR2_805030, CPAR2_805040, CPAR2_805160, CPAR2_805180, CPAR2_805190, CPAR2_805230, CPAR2_805270, CPAR2_805310, CPAR2_805360, CPAR2_805450, CPAR2_805470, CPAR2_805510, CPAR2_805520, CPAR2_805580, CPAR2_805630, CPAR2_805640, CPAR2_805650, CPAR2_805670, CPAR2_805690, CPAR2_805700, CPAR2_805710, CPAR2_805720,
CPAR2_805730, CPAR2_805790, CPAR2_805800, CPAR2_805830, CPAR2_805840, CPAR2_805850, CPAR2_805930, CPAR2_805970, CPAR2_806070, CPAR2_806080, CPAR2_806090, CPAR2_806100, CPAR2_806110, CPAR2_806120, CPAR2_806160, CPAR2_806230, CPAR2_806280, CPAR2_806330, CPAR2_806370, CPAR2_806380, CPAR2_806410, CPAR2_806420, CPAR2_806440, CPAR2_806480, PIR1,
CPAR2_806580, CPAR2_806590, CPAR2_806600, CPAR2_806630, CPAR2_806640, CPAR2_806660, CPAR2_806720, CPAR2_806780, CPAR2_806820, CPAR2_806860, CPAR2_806880, CPAR2_806890, CPAR2_806900, CPAR2_807030, CPAR2_807050, CPAR2_807070, CPAR2_807100, CPAR2_807170, CPAR2_807180, CPAR2_807190, CPAR2_807200, CPAR2_807250, CPAR2_807300, CPAR2_807310, CPAR2_807360,
CPAR2_807370, CPAR2_807410, CPAR2_807490, CPAR2_807530, CPAR2_807570, CPAR2_807660, CPAR2_807740, CPAR2_807810, CPAR2_807910, CPAR2_807950, CPAR2_808040, CPAR2_808070, CPAR2_808110, CPAR2_808170, CPAR2_808220, CPAR2_808300, CPAR2_808330, CPAR2_808360, CPAR2_808370, CPAR2_808380, CPAR2_808470, CPAR2_808560, CPAR2_808610, CPAR2_808640, CPAR2_808680,
CPAR2_808690, CPAR2_808730, CPAR2_808770, CPAR2_808810, CPAR2_808880, CPAR2_808890, CPAR2_808900, CPAR2_808970, CPAR2_809050, DAG7, DBF2, ECM331, EFH1, FAS1, FAS2, FAV1, FAV2, FAV3, FCY23, FET3, FUN31, GAD1, GCN3, GCN4, GDX1,
GLC7, GRP2, HIS3, HIS4, HIS5, HOM3, HSX11, ILS1, ILV1, ILV2, ILV5, ILV6, KRE1, LAG1, LAT1, LEU4, LEU42, LIP2, LSC1, LYS1, LYS2, MIP1, MIS12, MLT1, MRR1,
MUP1, NAG4, NUC1, OCH1, OLE1, PCL1, PDR16, PGA23, PGA6, PGA62, PIF1, PLB3, PMA1, ROD1, RPO21, RTA3, SAP7, SCR2, SCR3, SER33, SMF12, THR1, TPT1, TRP4, TRP5,
TUF1, UPC2, VID27, XOG1, YWP1

RNA-seq analysis - TF Over-expression vs WT (indirect evidence; PMID 31619502). Strain ELY70. Condition: Grown for 36 hours in SC medium at 30 ºC in the absence of doxycycline. Transcription factor promotor switch to tetO in the absence of doxycycline. Genes positively regulated (1639):
ACB1, ALD5, ALS1, AOX2, ARO3, ATP6, BUD16, CFL5, CIT1, COX4, CPAR2_100040, CPAR2_100050, CPAR2_100100, CPAR2_100210, CPAR2_100250, CPAR2_100260, CPAR2_100370, CPAR2_100380, CPAR2_100420, CPAR2_100430, CPAR2_100500, CPAR2_100550, CPAR2_100570, CPAR2_100600, CPAR2_100660,
CPAR2_100670, CPAR2_100780, CPAR2_100800, CPAR2_100830, CPAR2_100840, CPAR2_100900, CPAR2_100940, CPAR2_100950, CPAR2_100970, CPAR2_101050, CPAR2_101160, CPAR2_101170, CPAR2_101200, CPAR2_101210, CPAR2_101230, CPAR2_101350, CPAR2_101430, CPAR2_101460, CPAR2_101510, CPAR2_101580, CPAR2_101590, CPAR2_101600, CPAR2_101620, CPAR2_101630, CPAR2_101650,
CPAR2_101660, CPAR2_101670, CPAR2_101680, CPAR2_101710, CPAR2_101750, CPAR2_101770, CPAR2_101800, CPAR2_101840, CPAR2_101920, CPAR2_101930, CPAR2_101950, CPAR2_101960, CPAR2_102000, CPAR2_102010, CPAR2_102020, CPAR2_102030, CPAR2_102040, CPAR2_102050, CPAR2_102070, CPAR2_102080, CPAR2_102160, CPAR2_102240, CPAR2_102260, CPAR2_102350, CPAR2_102360,
CPAR2_102440, CPAR2_102450, CPAR2_102470, CPAR2_102500, CPAR2_102570, CPAR2_102640, CPAR2_102650, CPAR2_102710, CPAR2_102810, CPAR2_102830, CPAR2_102860, CPAR2_102870, CPAR2_102900, CPAR2_102980, CPAR2_102990, CPAR2_103010, CPAR2_103030, CPAR2_103040, CPAR2_103080, CPAR2_103170, CPAR2_103180, CPAR2_103260, CPAR2_103290, CPAR2_103320, CPAR2_103380,
CPAR2_103420, CPAR2_103450, CPAR2_103500, CPAR2_103510, CPAR2_103750, CPAR2_103810, CPAR2_103820, CPAR2_103840, CPAR2_103850, CPAR2_103870, CPAR2_103880, CPAR2_103890, CPAR2_103910, CPAR2_103940, CPAR2_103960, CPAR2_103970, CPAR2_103990, CPAR2_104010, CPAR2_104130, CPAR2_104135, CPAR2_104160, CPAR2_104195, CPAR2_104200, CPAR2_104240, CPAR2_104290,
CPAR2_104360, CPAR2_104370, CPAR2_104410, CPAR2_104440, CPAR2_104450, CPAR2_104460, CPAR2_104510, CPAR2_104600, CPAR2_104700, CPAR2_104710, CPAR2_104740, CPAR2_104780, CPAR2_104840, CPAR2_104870, CPAR2_104890, CPAR2_104970, CPAR2_105030, CPAR2_105040, CPAR2_105050, CPAR2_105060, CPAR2_105160, CPAR2_105170, CPAR2_105180, CPAR2_105190, CPAR2_105280,
CPAR2_105310, CPAR2_105350, CPAR2_105410, CPAR2_105490, CPAR2_105510, CPAR2_105560, CPAR2_105570, CPAR2_105600, CPAR2_105660, CPAR2_105680, CPAR2_105740, CPAR2_105770, CPAR2_105780, CPAR2_105820, CPAR2_105840, CPAR2_105850, CPAR2_105870, CPAR2_105910, CPAR2_105970, CPAR2_106020, CPAR2_106030, CPAR2_106040, CPAR2_106050, CPAR2_106070, CPAR2_106080,
CPAR2_106100, CPAR2_106120, CPAR2_106250, CPAR2_106280, CPAR2_106290, CPAR2_106310, CPAR2_106320, CPAR2_106420, CPAR2_106440, CPAR2_106450, CPAR2_106470, CPAR2_106480, CPAR2_106490, CPAR2_106530, CPAR2_106540, CPAR2_106550, CPAR2_106690, CPAR2_106700, CPAR2_106770, CPAR2_106780, CPAR2_106790, CPAR2_106830, CPAR2_106860, CPAR2_106900, CPAR2_106910,
CPAR2_106920, CPAR2_106950, CPAR2_106970, CPAR2_107030, CPAR2_107040, CPAR2_107050, CPAR2_107060, CPAR2_107140, CPAR2_107150, CPAR2_107240, CPAR2_107250, CPAR2_107260, CPAR2_107340, CPAR2_107350, CPAR2_107400, CPAR2_107410, CPAR2_107450, CPAR2_107470, CPAR2_107530, CPAR2_107540, CPAR2_107550, CPAR2_107580, CPAR2_107590, CPAR2_107600, CPAR2_107640,
CPAR2_107670, CPAR2_107820, CPAR2_107830, CPAR2_107840, CPAR2_107850, CPAR2_107860, CPAR2_107900, CPAR2_107910, CPAR2_107920, CPAR2_107930, CPAR2_108030, CPAR2_108080, CPAR2_108130, CPAR2_108140, CPAR2_108220, CPAR2_108290, CPAR2_108330, CPAR2_108340, CPAR2_108360, CPAR2_108370, CPAR2_108390, CPAR2_108420, CPAR2_108440, CPAR2_108450, CPAR2_108580,
CPAR2_108610, CPAR2_108620, CPAR2_108640, CPAR2_108650, CPAR2_108690, CPAR2_108700, CPAR2_108720, CPAR2_108750, CPAR2_108810, CPAR2_108910, CPAR2_108920, CPAR2_109000, CPAR2_109100, CPAR2_109120, CPAR2_109220, CPAR2_109260, CPAR2_109300, CPAR2_109310, CPAR2_109350, CPAR2_109400, CPAR2_109430, CPAR2_109510, CPAR2_109560, CPAR2_109600, CPAR2_109610,
CPAR2_109640, CPAR2_109700, CPAR2_109710, CPAR2_109720, CPAR2_109800, CPAR2_109850, CPAR2_109930, CPAR2_109970, CPAR2_110000, CPAR2_110020, CPAR2_110030, CPAR2_110040, CPAR2_110090, CPAR2_110140, CPAR2_110150, CPAR2_110170, CPAR2_110200, CPAR2_110230, CPAR2_110250, CPAR2_110290, CPAR2_110320, CPAR2_110370, CPAR2_110400, CPAR2_110440, CPAR2_110450,
CPAR2_200030, CPAR2_200040, CPAR2_200060, CPAR2_200070, CPAR2_200100, CPAR2_200120, CPAR2_200140, CPAR2_200160, CPAR2_200260, CPAR2_200270, CPAR2_200300, CPAR2_200310, CPAR2_200380, CPAR2_200390, CPAR2_200420, CPAR2_200430, CPAR2_200450, CPAR2_200470, CPAR2_200540, CPAR2_200580, CPAR2_200610, CPAR2_200680, CPAR2_200700, CPAR2_200710, CPAR2_200800,
CPAR2_200870, CPAR2_200890, CPAR2_200930, CPAR2_201030, CPAR2_201090, CPAR2_201100, CPAR2_201110, CPAR2_201130, CPAR2_201160, CPAR2_201180, CPAR2_201190, CPAR2_201200, CPAR2_201210, CPAR2_201230, CPAR2_201240, CPAR2_201250, CPAR2_201260, CPAR2_201270, CPAR2_201290, CPAR2_201310, CPAR2_201360, CPAR2_201370, CPAR2_201380, CPAR2_201390, CPAR2_201400,
CPAR2_201410, CPAR2_201500, CPAR2_201520, CPAR2_201540, CPAR2_201580, CPAR2_201590, CPAR2_201630, CPAR2_201690, CPAR2_201700, CPAR2_201720, CPAR2_201820, CPAR2_201930, CPAR2_201950, CPAR2_201970, CPAR2_202010, CPAR2_202020, CPAR2_202030, CPAR2_202040, CPAR2_202070, CPAR2_202110, CPAR2_202140, CPAR2_202160, CPAR2_202170, CPAR2_202210, CPAR2_202240,
CPAR2_202310, CPAR2_202330, CPAR2_202340, CPAR2_202350, CPAR2_202360, CPAR2_202440, CPAR2_202450, CPAR2_202460, CPAR2_202470, CPAR2_202550, CPAR2_202590, CPAR2_202610, CPAR2_202620, CPAR2_202640, CPAR2_202730, CPAR2_202740, CPAR2_202830, CPAR2_202870, CPAR2_202880, CPAR2_202900, CPAR2_202990, CPAR2_203000, CPAR2_203090, CPAR2_203170, CPAR2_203390,
CPAR2_203440, CPAR2_203470, CPAR2_203550, CPAR2_203560, CPAR2_203600, CPAR2_203690, CPAR2_203730, CPAR2_203760, CPAR2_203790, CPAR2_203820, CPAR2_203840, CPAR2_203910, CPAR2_203990, CPAR2_204010, CPAR2_204060, CPAR2_204090, CPAR2_204110, CPAR2_204130.1, CPAR2_204170, CPAR2_204180, CPAR2_204190, CPAR2_204200, CPAR2_204230, CPAR2_204240, CPAR2_204250,
CPAR2_204270, CPAR2_204330, CPAR2_204440, CPAR2_204450, CPAR2_204570, CPAR2_204590, CPAR2_204600, CPAR2_204610, CPAR2_204620, CPAR2_204630, CPAR2_204640, CPAR2_204650, CPAR2_204670, CPAR2_204680, CPAR2_204690, CPAR2_204730, CPAR2_204750, CPAR2_204770, CPAR2_204780, CPAR2_204860, CPAR2_204870, CPAR2_204890, CPAR2_204900, CPAR2_204980, CPAR2_205010,
CPAR2_205020, CPAR2_205040, CPAR2_205110, CPAR2_205120, CPAR2_205180, CPAR2_205190, CPAR2_205210, CPAR2_205230, CPAR2_205340, CPAR2_205370, CPAR2_205430, CPAR2_205460, CPAR2_205470, CPAR2_205480, CPAR2_205490, CPAR2_205500, CPAR2_205560, CPAR2_205570, CPAR2_205590, CPAR2_205660, CPAR2_205690, CPAR2_205720, CPAR2_205730, CPAR2_205780, CPAR2_205790,
CPAR2_205860, CPAR2_205880, CPAR2_205930, CPAR2_205980, CPAR2_206000, CPAR2_206020, CPAR2_206110, CPAR2_206120, CPAR2_206130, CPAR2_206140, CPAR2_206160, CPAR2_206220, CPAR2_206330, CPAR2_206360, CPAR2_206380, CPAR2_206430, CPAR2_206480, CPAR2_206490, CPAR2_206510, CPAR2_206560, CPAR2_206570, CPAR2_206590, CPAR2_206600, CPAR2_206620, CPAR2_206630,
CPAR2_206660, CPAR2_206680, CPAR2_206750, CPAR2_206760, CPAR2_206780, CPAR2_206830, CPAR2_206850, CPAR2_206910, CPAR2_206920, CPAR2_206930, CPAR2_207010, CPAR2_207150, CPAR2_207240, CPAR2_207290, CPAR2_207320, CPAR2_207410, CPAR2_207460, CPAR2_207470, CPAR2_207480, CPAR2_207510, CPAR2_207530, CPAR2_207550, CPAR2_207590, CPAR2_207620, CPAR2_207630,
CPAR2_207650, CPAR2_207660, CPAR2_207720, CPAR2_207730, CPAR2_207740, CPAR2_207780, CPAR2_207790, CPAR2_207820, CPAR2_207830, CPAR2_207840, CPAR2_207850, CPAR2_207870, CPAR2_207880, CPAR2_207890, CPAR2_207950, CPAR2_207960, CPAR2_207980, CPAR2_208010, CPAR2_208090, CPAR2_208100, CPAR2_208140, CPAR2_208160, CPAR2_208290, CPAR2_208310, CPAR2_208360,
CPAR2_208370, CPAR2_208380, CPAR2_208470, CPAR2_208480, CPAR2_208520, CPAR2_208530, CPAR2_208560, CPAR2_208570, CPAR2_208580, CPAR2_208590, CPAR2_208650, CPAR2_208660, CPAR2_208680, CPAR2_208690, CPAR2_208740, CPAR2_208840, CPAR2_208880, CPAR2_208930, CPAR2_208990, CPAR2_209020, CPAR2_209080, CPAR2_209140, CPAR2_209170, CPAR2_209190, CPAR2_209200,
CPAR2_209210, CPAR2_209230, CPAR2_209290, CPAR2_209360, CPAR2_209410, CPAR2_209430, CPAR2_209440, CPAR2_209450, CPAR2_209500, CPAR2_209510, CPAR2_209530, CPAR2_209540, CPAR2_209610, CPAR2_209650, CPAR2_209720, CPAR2_209730, CPAR2_209760, CPAR2_209790, CPAR2_209830, CPAR2_209840, CPAR2_209850, CPAR2_209870, CPAR2_209930, CPAR2_209980, CPAR2_209990,
CPAR2_210000, CPAR2_210030, CPAR2_210060, CPAR2_210130, CPAR2_210170, CPAR2_210180, CPAR2_210210, CPAR2_210230, CPAR2_210250, CPAR2_210300, CPAR2_210320, CPAR2_210330, CPAR2_210340, CPAR2_210345, CPAR2_210350, CPAR2_210370, CPAR2_210390, CPAR2_210410, CPAR2_210450, CPAR2_210500, CPAR2_210540, CPAR2_210620, CPAR2_210630, CPAR2_210640, CPAR2_210650,
CPAR2_210680, CPAR2_210730, CPAR2_210760, CPAR2_210770, CPAR2_210780, CPAR2_210810, CPAR2_210830, CPAR2_210870, CPAR2_210970, CPAR2_210990, CPAR2_211000, CPAR2_211010, CPAR2_211100, CPAR2_211120, CPAR2_211130, CPAR2_211180, CPAR2_211210, CPAR2_211220, CPAR2_211240, CPAR2_211250, CPAR2_211270, CPAR2_211290, CPAR2_211330, CPAR2_211380, CPAR2_211390,
CPAR2_211410, CPAR2_211450, CPAR2_211460, CPAR2_211480, CPAR2_211490, CPAR2_211520, CPAR2_211560, CPAR2_211590, CPAR2_211620, CPAR2_211660, CPAR2_211670, CPAR2_211700, CPAR2_211710, CPAR2_211760, CPAR2_211770, CPAR2_211780, CPAR2_211850, CPAR2_212000, CPAR2_212070, CPAR2_212170, CPAR2_212200, CPAR2_212240, CPAR2_212250, CPAR2_212300, CPAR2_212390,
CPAR2_212420, CPAR2_212500, CPAR2_212540, CPAR2_212590, CPAR2_212610, CPAR2_212680, CPAR2_212690, CPAR2_212700, CPAR2_212740, CPAR2_212760, CPAR2_212800, CPAR2_212840, CPAR2_212870, CPAR2_212880, CPAR2_212950, CPAR2_213040, CPAR2_213060, CPAR2_213120, CPAR2_213130, CPAR2_213160, CPAR2_213180, CPAR2_213190, CPAR2_213270, CPAR2_213320, CPAR2_213330,
CPAR2_213340, CPAR2_213380, CPAR2_213390, CPAR2_213430, CPAR2_213480, CPAR2_213490, CPAR2_213510, CPAR2_213530, CPAR2_213540, CPAR2_213550, CPAR2_213560, CPAR2_213570, CPAR2_213580, CPAR2_213680, CPAR2_213710, CPAR2_213720, CPAR2_213760, CPAR2_213780, CPAR2_213810, CPAR2_213830, CPAR2_213850, CPAR2_213860, CPAR2_213970, CPAR2_214000, CPAR2_214020,
CPAR2_214100, CPAR2_214150, CPAR2_214160, CPAR2_300030, CPAR2_300040, CPAR2_300080, CPAR2_300090, CPAR2_300160, CPAR2_300290, CPAR2_300310, CPAR2_300320, CPAR2_300340, CPAR2_300350, CPAR2_300360, CPAR2_300380, CPAR2_300390, CPAR2_300410, CPAR2_300450, CPAR2_300460, CPAR2_300500, CPAR2_300510, CPAR2_300520, CPAR2_300530, CPAR2_300550, CPAR2_300570,
CPAR2_300610, CPAR2_300650, CPAR2_300660, CPAR2_300720, CPAR2_300830, CPAR2_300930, CPAR2_300940, CPAR2_300950, CPAR2_300960, CPAR2_300970, CPAR2_301010, CPAR2_301030, CPAR2_301050, CPAR2_301190, CPAR2_301230, CPAR2_301240, CPAR2_301270, CPAR2_301370, CPAR2_301390, CPAR2_301410, CPAR2_301430, CPAR2_301440, CPAR2_301510, CPAR2_301610, CPAR2_301620,
CPAR2_301650, CPAR2_301710, CPAR2_301720, CPAR2_301730, CPAR2_301890, CPAR2_301950, CPAR2_302000, CPAR2_302150, CPAR2_302160, CPAR2_302210, CPAR2_302260, CPAR2_302300, CPAR2_302320, CPAR2_302360, CPAR2_302420, CPAR2_302460, CPAR2_302510, CPAR2_302530, CPAR2_302710, CPAR2_302760, CPAR2_302800, CPAR2_302840, CPAR2_302920, CPAR2_302930, CPAR2_303010,
CPAR2_303050, CPAR2_303070, CPAR2_303110, CPAR2_303160, CPAR2_303170, CPAR2_303250, CPAR2_303270, CPAR2_303280, CPAR2_303310, CPAR2_303330, CPAR2_303360, CPAR2_303400, CPAR2_303450, CPAR2_303490, CPAR2_303530, CPAR2_303540, CPAR2_303640, CPAR2_303750, CPAR2_303760, CPAR2_303770, CPAR2_303830, CPAR2_303840, CPAR2_303850, CPAR2_303890, CPAR2_303900,
CPAR2_303960, CPAR2_303970, CPAR2_303990, CPAR2_304060, CPAR2_304070, CPAR2_304090, CPAR2_304110, CPAR2_304140, CPAR2_304150, CPAR2_304180, CPAR2_304190, CPAR2_304220, CPAR2_304360, CPAR2_400070, CPAR2_400080, CPAR2_400090, CPAR2_400110, CPAR2_400170, CPAR2_400180, CPAR2_400220, CPAR2_400250, CPAR2_400280, CPAR2_400290, CPAR2_400300, CPAR2_400310,
CPAR2_400320, CPAR2_400340, CPAR2_400380, CPAR2_400410, CPAR2_400430, CPAR2_400460, CPAR2_400480, CPAR2_400490, CPAR2_400500, CPAR2_400520, CPAR2_400550, CPAR2_400580, CPAR2_400670, CPAR2_400690, CPAR2_400710, CPAR2_400730, CPAR2_400740, CPAR2_400750, CPAR2_400760, CPAR2_400770, CPAR2_400790, CPAR2_400800, CPAR2_400880, CPAR2_400980, CPAR2_401000,
CPAR2_401010, CPAR2_401030, CPAR2_401050, CPAR2_401100, CPAR2_401170, CPAR2_401200, CPAR2_401240, CPAR2_401260, CPAR2_401270, CPAR2_401300, CPAR2_401330, CPAR2_401370, CPAR2_401420, CPAR2_401430, CPAR2_401500, CPAR2_401510, CPAR2_401570, CPAR2_401620, CPAR2_401640, CPAR2_401650, CPAR2_401670, CPAR2_401680, CPAR2_401690, CPAR2_401700, CPAR2_401760,
CPAR2_401770, CPAR2_401810, CPAR2_401820, CPAR2_401840, CPAR2_402040, CPAR2_402190, CPAR2_402240, CPAR2_402270, CPAR2_402300, CPAR2_402390, CPAR2_402430, CPAR2_402440, CPAR2_402460, CPAR2_402510, CPAR2_402530, CPAR2_402540, CPAR2_402550, CPAR2_402580, CPAR2_402600, CPAR2_402650, CPAR2_402670, CPAR2_402700, CPAR2_402710, CPAR2_402770, CPAR2_402790,
CPAR2_402830, CPAR2_402870, CPAR2_402920, CPAR2_402990, CPAR2_403140, CPAR2_403150, CPAR2_403160, CPAR2_403290, CPAR2_403350, CPAR2_403430, CPAR2_403460, CPAR2_403480, CPAR2_403540, CPAR2_403550, CPAR2_403570, CPAR2_403580, CPAR2_403620, CPAR2_403690, CPAR2_403720, CPAR2_403730, CPAR2_403740, CPAR2_403770, CPAR2_403790, CPAR2_403810, CPAR2_403910,
CPAR2_403990, CPAR2_404010, CPAR2_404030, CPAR2_404100, CPAR2_404130, CPAR2_404190, CPAR2_404260, CPAR2_404280, CPAR2_404290, CPAR2_404330, CPAR2_404360, CPAR2_404420, CPAR2_404470, CPAR2_404480, CPAR2_404530, CPAR2_404550, CPAR2_404580, CPAR2_404600, CPAR2_404640, CPAR2_404660, CPAR2_404700, CPAR2_404720, ALS11, CPAR2_404830, CPAR2_404890,
CPAR2_404940, CPAR2_404950, CPAR2_405030, CPAR2_405040, CPAR2_405070, CPAR2_405080, CPAR2_405090, CPAR2_405120, CPAR2_405150, CPAR2_405160, CPAR2_405190, CPAR2_405210, CPAR2_405220, CPAR2_405230, CPAR2_405250, CPAR2_405260, CPAR2_405270, CPAR2_405350, CPAR2_405390, CPAR2_405410, CPAR2_405460, CPAR2_405470, CPAR2_405480, CPAR2_405500, CPAR2_405520,
CPAR2_405570, CPAR2_405590, CPAR2_405600, CPAR2_405630, CPAR2_405720, CPAR2_405750, CPAR2_405760, CPAR2_405820, CPAR2_405840, CPAR2_405930, CPAR2_405950, CPAR2_405990, CPAR2_406000, CPAR2_406010, CPAR2_406020, CPAR2_406030, CPAR2_406080, CPAR2_406130, CPAR2_406170, CPAR2_406190, CPAR2_406220, CPAR2_406250, CPAR2_406300, CPAR2_406310, CPAR2_406350,
CPAR2_406390, CPAR2_406430, CPAR2_406460, CPAR2_406570, CPAR2_406600, CPAR2_406620, CPAR2_406630, CPAR2_406640, CPAR2_406650, CPAR2_406670, CPAR2_406750, CPAR2_406880, CPAR2_406910, CPAR2_406980, CPAR2_407040, CPAR2_407070, CPAR2_407090, CPAR2_407130, CPAR2_407140, CPAR2_407160, CPAR2_407180, CPAR2_407330, CPAR2_407340, CPAR2_407350, CPAR2_407450,

Regulon: CPAR2_803820 regulon
Systematic name: CPAR2_803820
